# granzyme B
EC 3.4.21.79
Class: Hydrolases > Acting on peptide bonds (peptidases) > Serine endopeptidases
Also called: CTLA1; CCPII; cytotoxic cell proteinase-1; granzyme G; granzyme H; CCP1 proteinase

Reaction:
* Preferential cleavage: -Asp! >> -Asn! > -Met!, -Ser!

Comment:
* From cytotoxic T lymphocyte granules. In peptidase family S1 (trypsin family)

Orthologs:
* granzyme B (GZMB, K01353): human GZMB

History:
* EC 3.4.21.79 created 1993

References:
* Schmid J and Weissmann C. Induction of mRNA for a serine protease and a beta-thromboglobulin-like protein in mitogen-stimulated human leukocytes. J Immunol 139:250-6 (1987) PMID:2953813
* Odake S et al. Human and murine cytotoxic T lymphocyte serine proteases: subsite mapping with peptide thioester substrates and inhibition of enzyme activity and cytolysis by isocoumarins. Biochemistry 30:2217-27 (1991) PMID:1998680
* Poe M et al. Human cytotoxic lymphocyte granzyme B. Its purification from granules and the characterization of substrate and inhibitor specificity. J Biol Chem 266:98-103 (1991) PMID:1985927
